ModelSEED biochemistry: compounds

1-(4-(2-(diethylamino)ethoxy)phenyl)-1-(p-tolyl)-2-(p- chlorophenyl)ethanol (cpd24491): formula C27H33ClNO2, charge 1, mass 437.0; SMILES CC[NH+](CC)CCOc1ccc(C(O)(Cc2ccc(Cl)cc2)c2ccc(C)cc2)cc1; InChIKey SYHDSBBKRLVLFF-UHFFFAOYSA-O; synonyms 1-(p-(beta-diethylaminoethoxy)phenyl)-1-(p-tolyl)-2-(p- chlorophenyl)ethanol; 2-(p-chlorophenyl)-1-(p-(beta-diethylaminoethoxy)phenyl)-1-(p- tolyl)ethanol; 2-p-chlorophenyl-1-(p-(2-diethylaminoethoxy)phenyl)-1-p- tolylethanol; alpha-(p-chlorobenzyl)-4-diethylaminoethoxy-4'-methylbenzhydrol; metasqualene; triparanol; triparanolum; MetaCyc CPD-4522
24-(dimethylamino)chol-5-en-3beta-ol (cpd24492): formula C26H46NO, charge 1, mass 387.0; SMILES C[C@H](CCC[NH+](C)C)[C@H]1CC[C@H]2[C@@H]3CC=C4C[C@@H](O)CC[C@]4(C)[C@H]3CC[C@]12C; InChIKey RZPPEFJMRVRCDD-XSLNCIIRSA-O; synonyms 25-azacholesterol; chol-5-en-3-ol, 24-(dimethylamino)-, (3beta)-; MetaCyc CPD-4542
cicerin (cpd24495): formula C17H14O7, charge 0, mass 330.0; SMILES COc1cc2c(cc1[C@@H]1COc3cc(O)cc(O)c3C1=O)OCO2; InChIKey MNXNLFUKHPLPES-JTQLQIEISA-N; MetaCyc CPD-4565; reaction: UDP-glucose + cicerin => UDP + H+ + cicerin-7-O-glucoside (rxn60399)
cicerin-7-O-glucoside (cpd24496): formula C23H24O12, charge 0, mass 492.0; SMILES COc1cc2c(cc1[C@@H]1COc3cc(O[C@@H]4O[C@H](CO)[C@@H](O)[C@H](O)[C@H]4O)cc(O)c3C1=O)OCO2; InChIKey JVEKRLQYVQBLDX-LDPMODHMSA-N; MetaCyc CPD-4566; reaction: UDP-glucose + cicerin => UDP + H+ + cicerin-7-O-glucoside (rxn60399)
cicerin-7-O-glucoside-6''-malonate (cpd24497): formula C26H25O15, charge -1, mass 578.0; SMILES COc1cc2c(cc1[C@@H]1COc3cc(O[C@@H]4O[C@H](COC(=O)CC(=O)[O-])[C@@H](O)[C@H](O)[C@H]4O)cc(O)c3C1=O)OCO2; InChIKey LTKZEZHCMRVAQG-DOQJXKJQSA-M; MetaCyc CPD-4567
homoferreirin-7-O-glucoside (cpd24499): formula C23H26O11, charge 0, mass 478.0; SMILES COc1ccc([C@@H]2COc3cc(O[C@@H]4O[C@H](CO)[C@@H](O)[C@H](O)[C@H]4O)cc(O)c3C2=O)c(OC)c1; InChIKey SOOKFNSEQRGYPG-YFHZITFASA-N; MetaCyc CPD-4570
homoferreirin-7-O-glucoside-6''-malonate (cpd24500): formula C26H27O14, charge -1, mass 564.0; SMILES COc1ccc([C@@H]2COc3cc(O[C@@H]4O[C@H](COC(=O)CC(=O)[O-])[C@@H](O)[C@H](O)[C@H]4O)cc(O)c3C2=O)c(OC)c1; InChIKey FXJQPPPELCWNHY-KLNYLVFYSA-M; MetaCyc CPD-4571
4,4-dimethyl-14alpha-formyl-5alpha-cholesta-8,24-dien-3beta,15alpha-diol (cpd24502): formula C30H48O3, charge 0, mass 456.0; SMILES CC(C)=CCCC(C)C1CC(O)[C@@]2(C=O)C3=C(CC[C@]12C)[C@@]1(C)CC[C@H](O)C(C)(C)C1CC3; InChIKey SFAFFKXDWJHUSZ-IXHCEPIESA-N; MetaCyc CPD-4574
zaragozic acid C (cpd24508): formula C40H47O14, charge -3, mass 754.0; SMILES CC(=O)OC(CCC[C@]12O[C@H](C(=O)[O-])[C@@](O)(C(=O)[O-])[C@](C(=O)[O-])(O1)[C@H](OC(=O)CC/C=C/C(C)CCCc1ccccc1)[C@H]2O)C(C)Cc1ccccc1; InChIKey KQMNJFMTGHRJHM-OTUZZISOSA-K; MetaCyc CPD-4585
5-methoxysterigmatocystin (cpd24512): formula C19H14O7, charge 0, mass 354.0; SMILES COc1ccc(O)c2c(=O)c3c(OC)cc4c(c3oc12)C1C=COC1O4; InChIKey VVRUNWFPOWIBDY-UHFFFAOYSA-N; MetaCyc CPD-4589
sterigmatin (cpd24513): formula C17H10O6, charge 0, mass 310.0; SMILES O=c1c2c(O)cccc2oc2cc3c(c(O)c12)C1C=COC1O3; InChIKey CWYJYLXZMAUSNI-UHFFFAOYSA-N; MetaCyc CPD-4590
dimethoxysterigmatocystin (cpd24514): formula C20H16O8, charge 0, mass 384.0; SMILES COc1cc(O)c2c(=O)c3c(OC)cc4c(c3oc2c1OC)C1C=COC1O4; InChIKey RSPJLZQIZABVSE-UHFFFAOYSA-N; MetaCyc CPD-4591
D-Pantothenoyl-L-cysteine (cpd24515): formula C12H21N2O6S, charge -1, mass 322.0; SMILES CC(C)(CO)[C@@H](O)C(=O)NCCC(=O)N[C@@H](CS)C(=O)[O-]; InChIKey QSYCTARXWYLMOF-CBAPKCEASA-M; synonyms N-[(R)-pantothenoyl]-L-cysteine; N-pantothenoyl-cysteine; N-pantothenoylcysteine; N-((R)-Pantothenoyl)-L-cysteine; N-Pantothenoylcysteine; MetaCyc CPD-46; BiGG ptcys; reaction: H+ + D-Pantothenoyl-L-cysteine => CO2 + Pantetheine (rxn20504)
actinomycinate (cpd24532): formula C62H108N12O18, charge 2, mass 1306.0; SMILES Cc1c2oc3c(C)ccc(C(=O)NC(C(=O)N[C@H](C(C)C)C(O)[NH+]4CCC[C@H]4C(O)N(C)CC(O)[NH+](C)C(C(C)C)C(O)O)C(C)O)c3nc-2c(C(=O)NC(C(=O)N[C@H](C(C)C)C(O)N2CCC[C@H]2C(O)N(C)CC(O)N(C)C(C(C)C)C(O)O)C(C)O)c(N)c1=O; InChIKey OOFTUHVNEJLFSC-INAYLVPZSA-P; synonyms actinomycinic acid; MetaCyc CPD-4681
GA110 (cpd24538): formula C20H26O5, charge -2, mass 348.0; SMILES C=C1C[C@]23C[C@H]1CC[C@H]2[C@]1(C)C[C@H](O)C[C@@](C)(C(=O)[O-])[C@H]1[C@@H]3C(=O)[O-]; InChIKey SFGDEUSMQMGAFH-MJPABCAUSA-L; synonyms gibberellin A110; MetaCyc CPD-475; reaction: O2 + 2-Oxoglutarate + Gibberellin A12 => CO2 + Succinate + GA110 (rxn25593)
GA97 (cpd24539): formula C20H26O6, charge -2, mass 364.0; SMILES C=C1C[C@]23C[C@@]1(O)CC[C@H]2[C@]1(C)C[C@H](O)C[C@@](C)(C(=O)[O-])[C@H]1[C@@H]3C(=O)[O-]; InChIKey DBFXNHHIIKEXPP-JOJUGDBLSA-L; synonyms gibberellin A97; MetaCyc CPD-477; reaction: O2 + 2-Oxoglutarate + Gibberellin A53 => CO2 + Succinate + GA97 (rxn25929)
2,3-dihydroquercetagetin (cpd24540): formula C15H12O8, charge 0, mass 320.0; SMILES O=C1C(O)c2c(cc(O)c(O)c2O)OC1c1ccc(O)c(O)c1; InChIKey JJJSXXURPJHENV-UHFFFAOYSA-N; MetaCyc CPD-4801
(+)-(1S)-alpha-thujene (cpd24546): formula C10H16, charge 0, mass 136.0; SMILES CC1=CC[C@@]2(C(C)C)C[C@@H]12; InChIKey KQAZVFVOEIRWHN-UWVGGRQHSA-N; synonyms (+)-alpha-thujene; (1S,5R)-2-methyl-5-(propan-2-yl)bicyclo[3.1.0]hex-2-ene; alpha-thujene; MetaCyc CPD-4894; reaction: Geranyldiphosphate => PPi + (+)-(1S)-alpha-thujene (rxn24047)
alpha,epsilon-diketopimelate (cpd24553): formula C7H6O6, charge -2, mass 188.0; SMILES O=C([O-])C(=O)CCCC(=O)C(=O)[O-]; InChIKey DYOMGPBEPIHZAA-UHFFFAOYSA-L; MetaCyc CPD-5061; reaction: O2 + 4 H+ + 1,4-dihydrodipicolinate => NH3 + alpha,epsilon-diketopimelate (rxn24065)
23,24-dihydrocucurbitacin A (cpd24564): formula C32H48O9, charge 0, mass 576.0; SMILES CC(=O)OC(C)(C)CCC(=O)C(C)(O)C1[C@H](O)C[C@@]2(C)C3CC=C4[C@@H](C[C@H](O)C(=O)C4(C)C)[C@]3(CO)C(=O)C[C@]12C; InChIKey JQYBXGHAERAJMN-DKYZHUEVSA-N; MetaCyc CPD-5204
amphomycin (cpd24566): formula C58H88N13O20, charge -3, mass 1289.0; SMILES CCC(C)CCCCC/C=C/CC(=O)NC(CC(=O)[O-])C(=O)NC(C(=O)NC(CC(=O)[O-])C(=O)NCC(=O)NC(CC(=O)[O-])C(=O)NCC(=O)NC(C(=O)NC(C(=O)N1CCCC1C(=O)NC(C)C1NC(=O)C2CCCCN2C1=O)C(C)C)C(C)[NH3+])C(C)C(=O)[O-]; InChIKey XBNDESPXQUOOBQ-WYMLVPIESA-K; MetaCyc CPD-5221
2,3,16-triacetate-15-oxo-23,24-dihydroxycucurbitacin (cpd24569): formula C36H50O10, charge 0, mass 642.0; SMILES CC(=O)OC1=C[C@@H]2C(=CC[C@@H]3[C@@]2(C)C(=O)C[C@]2(C)[C@@H](C(C)(O)C(=O)/C=C/C(C)(C)O)[C@H](OC(C)=O)C[C@@]32C)C(C)(C)[C@@H]1OC(C)=O; InChIKey MOFQIPFNEJEBTM-FHSFSRIASA-N; MetaCyc CPD-5321
4-chloromercuribenzenesulfonate (cpd24571): formula C6H4ClHgO3S, charge -1, mass 394.0; SMILES O=S(=O)([O-])c1cc[c]([Hg][Cl])cc1; InChIKey XXEBDPRHFAWOND-UHFFFAOYSA-L; synonyms p-CMPSA; p-chloromercuribenzenesulfonate; p-chloromercuriphenyl sulphonate; p-chloromercuriphenyl sulphonic acid; p-chloromercuriphenylsulphonate; PCMBS; p-chloromercuriphenylsulfonate; MetaCyc CPD-5401
6-benzylamino-2-[2-hydroxyethylamino]-9-methylpurine (cpd24573): formula C15H18N6O, charge 0, mass 298.0; SMILES Cn1cnc2c(NCc3ccccc3)nc(NCCO)nc21; InChIKey GTVPOLSIJWJJNY-UHFFFAOYSA-N; synonyms olomoucine; MetaCyc CPD-5442
N-(2-methoxy-4-pyridyl)-N'-phenylurea (cpd24574): formula C13H13N3O2, charge 0, mass 243.0; SMILES COc1cc(NC(=O)Nc2ccccc2)ccn1; InChIKey HATOTLUJWFPHHP-UHFFFAOYSA-N; synonyms methoxy-PU; MetaCyc CPD-5482
F-PU (cpd24575): formula C12H9ClFN3O, charge 0, mass 265.0; SMILES O=C(Nc1cccc(F)c1)Nc1ccnc(Cl)c1; InChIKey CBUADMXRPOWERQ-UHFFFAOYSA-N; synonyms N-(2-chloro-4-pyridyl)-N'-5-fluoro-phenylurea; MetaCyc CPD-5483
6-(N-isopent-2-enyl-N-methylamino)-purine (cpd24576): formula C12H16N4, charge 0, mass 216.0; SMILES CC(C)=CCC(C)c1ncnc2[nH]cnc12; InChIKey ARJBIAHZHYEFJG-UHFFFAOYSA-N; synonyms me-iP; MetaCyc CPD-5484
quercetin-3-O-glucoside-7-O-rhamnoside (cpd24577): formula C27H30O16, charge 0, mass 610.0; SMILES C[C@@H]1O[C@H](Oc2cc(O)c3c(=O)c(O[C@@H]4O[C@H](CO)[C@@H](O)[C@H](O)[C@H]4O)c(-c4ccc(O)c(O)c4)oc3c2)[C@H](O)[C@H](O)[C@H]1O; InChIKey OTUCXMIQUNROBJ-NVPNHPEKSA-N; MetaCyc CPD-5521; reaction: UDP-L-rhamnose + glucosyl 3-quercetin <=> UDP + quercetin-3-O-glucoside-7-O-rhamnoside (rxn27011)
quercetin 3-O-beta-[beta-D-glucopyranosyl(1->6)D-glucopyranoside]-7-O-alpha-L-rhamnopyranoside (cpd24578): formula C33H40O21, charge 0, mass 772.0; SMILES CC1OC(Oc2cc(O)c3c(=O)c(OC4OC(COC5OC(CO)C(O)C(O)C5O)C(O)C(O)C4O)c(-c4ccc(O)c(O)c4)oc3c2)C(O)C(O)C1O; InChIKey UVTUVMGAQABOCL-UHFFFAOYSA-N; synonyms quercetin-3-O-[glucosyl(1->6)glucoside]-7-O-rhamnoside; MetaCyc CPD-5522
4-vinylpyridine (cpd24579): formula C7H7N, charge 0, mass 105.0; SMILES C=Cc1ccncc1; InChIKey KFDVPJUYSDEJTH-UHFFFAOYSA-N; MetaCyc CPD-5542
acidomycin (cpd24587): formula C9H14NO3S, charge -1, mass 217.0; SMILES O=C([O-])CCCCCC1NC(=O)CS1; InChIKey CSOJYIADHHNGRM-UHFFFAOYSA-M; MetaCyc CPD-5683
2-mercaptoadenine (cpd24589): formula C5H4N5S, charge -1, mass 167.0; SMILES Nc1[nH]c(=S)nc2[n-]cnc12; InChIKey LQJZZLRZEPKRRQ-UHFFFAOYSA-M; synonyms 2-(sulfanyl)adenine; 2-thioadenine; MetaCyc CPD-5722
thioadenine S-methylether (cpd24590): formula C6H7N5S, charge 0, mass 181.0; SMILES CSc1nc(N)c2[nH]cnc2n1; InChIKey FXGXEFXCWDTSQK-UHFFFAOYSA-N; synonyms 2-(methylsulfanyl)-5H-purin-6-amine; MetaCyc CPD-5723
thioguanine S-methylether (cpd24591): formula C6H8N5S, charge 1, mass 181.0; SMILES CSc1[nH+]c(N)nc2[nH]cnc12; InChIKey YEGKYFQLKYGHAR-UHFFFAOYSA-O; synonyms 2-amino-6-methylmercaptopurine; 2-amino-6-methylthiopurine; 6-(methylsulfanyl)-7H-purin-2-amine; 6-(methylsulfanyl)-9H-purin-2-amine; 6-(methylthio)-1H-purin-2-amine; 6-(methylthio)-3H-purin-2-amine; 6-methylthioguanine; S-methyl-6-thioguanine; MetaCyc CPD-5724; ChEBI 140528; reaction: S-Adenosyl-L-methionine + Thioguanine <=> S-Adenosyl-homocysteine + thioguanine S-methylether (rxn54125)
CPD-5727 (cpd24592): formula C25H26N8O8R, charge -1; SMILES *C(=O)CCC(NC(=O)CCC(NC(=O)c1ccc(N2C=[N+]3c4c(nc(N)[nH]c4=O)NCC3C2)cc1)C(=O)[O-])C(=O)[O-]; MetaCyc CPD-5727; reaction: H2O + CPD-5727 <=> FORMYL-THF-GLU-N (rxn24147)
TTFA (cpd24593): formula C8H4F3O2S, charge -1, mass 222.0; SMILES O=C(/C=C(\[O-])C(F)(F)F)c1cccs1; InChIKey UGHMGUXSEYFBLC-DAXSKMNVSA-M; synonyms thenoyl trifluoro acetone; MetaCyc CPD-5743
antimycin A (cpd24594): formula C28H40N2O9, charge 0, mass 548.0; SMILES CCCCCC[C@H]1C(=O)O[C@H](C)[C@H](NC(=O)c2cccc(NC=O)c2O)C(=O)O[C@@H](C)[C@@H]1OC(=O)CC(C)C; InChIKey UIFFUZWRFRDZJC-SBOOETFBSA-N; synonyms antimycin A1b; MetaCyc CPD-5744
CPD-576 (cpd24595): formula C5H4NO5R, charge -2; SMILES *C(=O)N[C@@H](CC(=O)[O-])C(=O)[O-]; synonyms an N-acyl-L-aspartate; MetaCyc CPD-576; reaction: H2O + H+ + CPD-576 <=> L-Aspartate + Carboxylates (rxn19212)
(-)-7-iso-JA (cpd24601): formula C12H17O3, charge -1, mass 210.0; SMILES CC/C=C\C[C@H]1C(=O)CC[C@H]1CC(=O)[O-]; InChIKey ZNJFBWYDHIGLCU-RWCMCFKCSA-M; synonyms (-)-7-iso-jasmonate; (3S,7R)-(-)-7-iso-jasmonate; MetaCyc CPD-5941
(+)-jasmonate (cpd24602): formula C12H17O3, charge -1, mass 210.0; SMILES CC/C=C\C[C@@H]1C(=O)CC[C@H]1CC(=O)[O-]; InChIKey ZNJFBWYDHIGLCU-CMIOBCHKSA-M; synonyms (3S,7S) (+)-jasmonate; MetaCyc CPD-5943
2-methylquinoline (cpd24603): formula C10H9N, charge 0, mass 143.0; SMILES Cc1ccc2ccccc2n1; InChIKey SMUQFGGVLNAIOZ-UHFFFAOYSA-N; synonyms quinaldine; MetaCyc CPD-5944
2Fe-2S (cpd24604): formula Fe2R4S6, charge 0, mass 176.0; SMILES *[S][Fe]1([S]*)[S][Fe]([S]*)([S]*)[S]1; synonyms 2Fe-2S center; 2Fe-2S cluster; Fe2S2; Fe2S2 iron-sulfur center; Fe2S2 iron-sulfur cluster; [2Fe-2S]; [2Fe-2S] cluster; [2Fe-2S] iron-sulfur cluster; MetaCyc CPD-6
5-fluorodeoxyuridine monophosphate (cpd24608): formula C9H10FN2O8P, charge -2, mass 326.0; SMILES O=c1[nH]c(=O)n([C@H]2C[C@H](O)[C@@H](COP(=O)([O-])[O-])O2)cc1F; InChIKey HFEKDTCAMMOLQP-RRKCRQDMSA-L; synonyms 2'-deoxy-5-fluoro-uridine 5'-monophosphate; 2-fluoro-2-deoxy-uridine 5'-monophosphate; F-dUMP; fluorodeoxyuridylate; MetaCyc CPD-6061
CPD-608 (cpd24609): formula C11H12N5O8PR, charge -1; SMILES *C(=O)OP(=O)([O-])OC[C@H]1O[C@@H](n2cnc3c(N)ncnc32)[C@H](O)[C@@H]1O; synonyms a 5'-acylphosphoadenosine; an acyladenylate; MetaCyc CPD-608; reaction: H2O + CPD-608 <=> AMP + H+ + Carboxylates (rxn18966)